KLHDC10: innate immunity interactions
Curated in InnateDB. Organism: Homo sapiens.

CUL2 physically associates with KLHDC10 (physical association). anti tag coimmunoprecipitation, epithelial cell, embryonic kidney cell line, PMID 21145461
NEDD8 physically associates with KLHDC10 (physical association). anti tag coimmunoprecipitation, epithelial cell, embryonic kidney cell line, PMID 21145461